Organism: Homo sapiens
Source: LOCATE, location

Members (50):
ACTN4, ANKRD27, ARL2, CD151, CHRM2, CLIP1, DIAPH2, DNER, EEA1, EHD1, HAP1, HTR4, LNPEP, NDRG1, NISCH, OCRL, PTP4A3, RAB21, RAB25, RAB40C, RAB4A, RAB5A, RAB5B, RAB5C, RABEP1, RBSN, RPS6KC1, RUFY1, SH3TC2, SNX1, SNX13, SNX15, SNX16, SNX17, SNX18, SNX2, SNX27, SNX3, SNX4, SNX5, SNX6, SPRY2, STAM, STX8, SYT9, TOM1, TRAK1, VLDLR, VPS26A, WFIKKN1

Category: early endosomes